(GlcNAc)2 (Man)5 (Asn)1
KEGG glycan G05485

## Properties
- Mass: 1217.1 (Asn)
- Composition: (GlcNAc)2 (Man)5 (Asn)1

## Cross-references
- CCSD
- GlyTouCan: G42737HJ
- JCGGDB: JCGG-STR002426
